Two alternative models for the role of CYCLOPS in symbiosis signaling
How CYCLOPS keeps an eye on plant symbiosis. Ward Capoen, et al. Proc Natl Acad Sci U S A. 2008 Dec 23;105(51):20053-20054. PMC2629278, F1

Two alternative models for the role of CYCLOPS in symbiosis signaling. (A) The model of the Sym pathway according to Yano et al. (). Symbiotic signals are perceived by appropriate receptor complexes, activation of which will lead to a signaling cascade within the Sym pathway. Because cyclops mutants show spontaneous nodulation it is interpreted that CYCLOPS acts as a branching point in the pathway, where fungal and bacterial infection are regulated in a CYCLOPS-dependent manner and nodule organogenesis is regulated in a CYCLOPS-independent manner. This finding suggests that NSP1, NSP2, and ERN1 transcription factors have dual roles in both the bacterial infection branch and the nodule organogenesis branch as mutants in these genes are impaired in both. (B) An alternative model for the Sym pathway. Because cyclops mutants show greatly reduced levels of spontaneous nodulation it is interpreted that CYCLOPS is required for nodule organogenesis, but that the cyclops mutants have low penetrance. Low penetrance allows a more parsimonious Sym pathway in which CYCLOPS has analogous functions to all other members of the Sym pathway. The pathway bifurcates into nodulation-specific and mycorrhization-specific branches, each governed by their own set of transcription factors. NF, Nod factor. Pictures of a root nodule on L. japonicus and an arbuscule of Glomus versiforme in an M. truncatula root cortical cell stained with WGA Alexa Fluor 488 are shown at right.
